MNXR160534: Phosphoethanolamine N-dimethyl transferase

Reaction: Phosphodimethylethanolamine + S-adenosyl-L-homocysteine = N-Methylethanolamine phosphate + S-adenosyl-L-methionine
Not balanced or not checked.

The same reaction in each source database:
- BiGG PETHDMT_c (Phosphoethanolamine N-dimethyl transferase): S-Adenosyl-L-homocysteine + H+ + Phosphodimethylethanolamine = S-Adenosyl-L-methionine + N-Methylethanolamine phosphate
